Organism: Sus scrofa
EC: 3.4.21.71
Specific function: Elastase that enhances insulin signaling and might have a physiologic role in cellular glucose metabolism. Circulates in plasma and reduces platelet hyperactivation, triggers both insulin secretion and degradation, and increases insulin sensitivity.
Domains: Trypsin (PF00089)

Pathways:
Pancreatic secretion (map04972); Protein digestion and absorption (map04974)

Associated metabolites:
Elastin

Gene Ontology:
Biological process: insulin catabolic process; regulation of insulin secretion; response to insulin stimulus; regulation of platelet aggregation; proteolysis
Cellular component: extracellular region; extracellular space
Molecular function: serine-type endopeptidase activity; endopeptidase activity

References:
PMID 3646943, PMID 2834346

Protein: Chymotrypsin-like elastase family member 2A (gene CELA2A, UniProt P08419, HMDBP13388); also called Elastase-2, Elastase-2A